Organism: Saccharomyces cerevisiae S288C
EC: 2.7.-.-

## Function
ATP-dependent kinase whose specificity is not yet known.

## Reactions catalysed
3-Phosphoglyceric acid + Adenosine diphosphate <=> Adenosine triphosphate + Glyceric acid

Enzyme or complex: Glycerate kinase (D-glycerate 3-kinase, TDA10, UniProt P42938)